IZH4 (SGD:S000005461)
GO-CAM causal activity model. Organism: Saccharomyces cerevisiae S288C.

Annotated activities:
- IZH4 has no recorded molecular function [GO_REF:0000015]
- IZH4 acts in intracellular zinc ion homeostasis [PMID 15060275]
Other statements:
- IZH4 (located in cytoplasm) [PMID 22842922]
- IZH4 (located in fungal-type vacuole) [PMID 26928762]
- IZH4 (located in nucleus) [PMID 22842922]